ceramide de novo biosynthesis

Organism: Homo sapiens
Source: HumanCyc 17.1

Reactions in order:
1. L-serine + H+ + palmitoyl-CoA => coenzyme A + CO2 + 3-dehydrosphinganine (EC 2.3.1.50; SERINE-C-PALMITOYLTRANSFERASE-RXN)
   enzyme: serine palmitoyltransferase, encoded by SPTLC1 + SPTSSA + SPTLC3, SPTLC2 + SPTLC1 + SPTSSA; evidence: experimental, PMID 9363775. Note: Serine palmitoyltransferase (SPT) catalyzes the pyridoxal-5'-phosphate-dependent condensation of palmitoyl-CoA with L-serine to form 3-dehydrosphinganine [PMID 9363775]. The catalytic core of SPT is considered to be a heterodimer, composed of either SPTLC1 and SPTLC2 or SPTLC1 and SPTLC3 [PMID 17023427]. The enzyme is located on the outer membrane of the endoplasmic reticulum [PMID 12782147]. Studies in yeast have shown that the product of a third gene, Tsc3p, is required for optimal SPT activity [PMID 10713067]. Two analogous proteins, serine palmitoyltransferase small subunit A and serine palmitoyltransferase small subunit B were discovered in mammals despite having no homology with Tsc3p [PMID 19416851]. Each enhanced the activity of human SPT in vitro. The 2 subunits confer different acyl-CoA preferences and allows for 4 distinct human SPT isozymes, serine palmitoyltransferase IA, serine palmitoyltransferase IB, serine palmitoyltransferase IIA and serine palmitoyltransferase IIB. Serine palmitoyltransferase IA and serine palmitoyltransferase IIA preferentially use C14-C16 acyl-CoAs, while serine palmitoyltransferase IB and serine palmitoyltransferase IIB show a preference for C20 acyl-CoAs. SPT activity is ubiquitiously present throughout the body and is essential during embryogenesis [PMID 4020300][PMID 16216550]. Defects in SPTLC2 cause hereditary sensory and autonomic neuropathy type 1C (HSAN1C) [PMID 20920666]. It is characterized by degeneration of dorsal root and autonomic ganglion cells resulting in sensory abnormalities with motor and autonomic dysfunction. The fungal secondary metabolite myriocin is a potent inhibitor of serine palmitoyltransferase [PMID 7794249]. Studies of myriocin mediated immunosuppression led to the development of fingolimod, a compound that disrupts lymphocyte trafficking [PMID 20584883]. Fingolimod has shown promise in the treatment of multiple sclerosis [PMID 21514226].
2. H+ + NADPH + 3-dehydrosphinganine => NADP+ + sphinganine (EC 1.1.1.102; 3-DEHYDROSPHINGANINE-REDUCTASE-RXN)
   enzyme: 3-ketodihydrosphingosine reductase, encoded by KDSR; located in extracellular region; evidence: experimental, PMID 15328338. Note: This NADPH dependent enzyme catalyzes the reduction of sphinganine to 3-dehydrosphinganine on the cytosolic side of the endoplasmic reticulum [PMID 15328338]. The enzyme is encoded by the follicular lymphoma variant translocation-1 (FVT-1) gene, previously identified as being juxtaposed to an immunoglobulin J kappa chain segment by chromosome translocation in follicular lymphoma [PMID 8417785]. It is ubiquitously expressed in a wide variety of tissues with the highest expression in placenta and weakest expression in hematopoetic tissues.
3. sphinganine + a long-chain acyl-CoA => H+ + coenzyme A + a dihydroceramide (RXN3DJ-118)
   enzyme: dihydroceramide synthase, encoded by CERS1; evidence: experimental, PMID 9872981. Note: Dihydroceramide synthase (CERS1) is an N-acyltransferase that catalyzes the acyl-CoA dependent acylation of sphinganine to produce a dihydroceramide [PMID 22661289]. It can also acylate other long chain bases like sphingosine and 4-hydroxysphinganine using a diverse spectrum of fatty acyl-CoAs. A family of six ceramide synthases (CERS1-6) can perform this reaction. The gene for CERS1 was originally identified in Saccharomyces cerevisiae. The yeast homolog LAG1 (longevity assurance gene) was initially associated with determining lifespan in yeast [PMID 22248339]. Later, LAG1 and its homolog LAC1 were found to be necessary for yeast ceramide synthesis. Screening of cDNA libraries in different organisms revealed human and mouse homologs. The human LAG1 homolog was cloned and expressed in yeast and functionally complemented a yeast LAG1/LAC1 double mutant [PMID 9872981]. The mouse LAG1 homolog gene designated UOG1, was expressed in a human embryonic kidney cell line and showed elevated dihydroceramide synthase activity using stearoyl CoA as a substrate [PMID 12105227]. The fungal secondary metabolite fumonisin B1 is a structural analog of sphinganine. It is a potent inhibitor of dihydroceramide syntase and sphingolipid metabolism [PMID 1860857].
4. NAD(P)H + H+ + a dihydroceramide + oxygen => a ceramide + NAD(P)+ + 2 H2O (RXN3DJ-11100)
   enzyme: sphingolipid delta(4)-desaturase, encoded by DEGS2; evidence: experimental, PMID 11937514. Note: Dihydroceramide desaturase is a bifunctional enzyme which is both a sphingolipid δ4-desaturase and a sphingolipid C4-hydroxylase. It is highly expressed in skin, intestine and kidney and upregulated during keratinocyte differentiation [PMID 15063729]. The enzyme catalyzes the introduction of the 4,5-trans-double bond in the conversion of dihydroceramide to ceramide in rat liver microsomes [PMID 9312549]. Molecular oxygen is necessary for enzymatic activity with cyanide and divalent copper being inhibitory. The alkyl chain length of the sphingoid base and fatty acid, and the stereochemistry of the sphingoid base are some of the factors that influence the activity of the desaturase.

Genes (9): SPTLC1, SPTSSA, SPTLC3, SPTLC2, KDSR, CERS1, DEGS2, DEGS1, SPTSSB

Identifier: PWY3DJ-12
Synonyms: ceramide de novo biosynthesis
Pathway class: Sphingolipid Biosynthesis
Evidence: experimental
References: PMID 22248339

Summary:
General Background Ceramides belong to a diverse class of lipids called sphingolipids that have important biological properties and control many aspects of cellular metabolism [PMID 22248339]. They are composed of a sphingoid base linked to a fatty acid via an amide bond. Ceramides make up a large percentage of the cell membrane and are the major lipid constituent of lamellar sheets in the intercellular spaces of the stratum corneum [PMID 12553851]. These lamellar sheets provide the barrier property of the epidermis. Besides having structural properties, ceramides can act as a second messengers in the sphingomyelin cycle [PMID 8106344], and also play a role in cell aging, apoptosis and differentiation [PMID 10652518]. There are three major pathways for ceramide generation. This pathway describes de novo biosynthesis. About this Pathway The defining step in the de novo biosynthesis of ceramides is the pyridoxal-5'-phosphate-dependent condensation of palmitoyl-CoA with L-serine catalyzed by serine palmitoyltransferase [PMID 9363775]. The resultant 3-dehydrosphinganine is immediately reduced to sphinganine in an NADPH dependent reaction catalyzed by 3-ketodihydrosphingosine reductase. Dihydroceramide synthase catalyzes the acylation of sphinganine to yield a dihydroceramide, followed by a desaturation at the 4,5 position to form a ceramide [PMID 9312549]. The last two steps of the pathway were decided by the discovery of the fungal secondary metabolite fumonisin B1 [PMID 8850625]. Fumonisin B1 is a potent inhibitor of the N-acylation of sphingoid bases and blocks the pathway at the dihydroceramide synthase step. This clarified that the latter part of the pathway proceeds first by acylation and then desaturation instead of vice versa [PMID 1860857]. The pathway occurs in the endoplasmic reticulum.
